Ifitm1 (MGI:MGI:1915963)
GO-CAM causal activity model. Organism: Mus musculus.

Annotated activities:
- Ifitm1 has no recorded molecular function [no data found: GO_REF:0000015]
- Ifitm1 acts causally upstream of or within anterior/posterior pattern specification (occurs in embryo) [mutant phenotype: PMID 15857914]
- Ifitm1 acts causally upstream of or within defense response to virus [direct assay: PMID 20064371]
- Ifitm1 acts causally upstream of or within somitogenesis [mutant phenotype: PMID 15857914]
- Ifitm1 acts causally upstream of or within host-mediated suppression of symbiont invasion [direct assay: PMID 25738301]
Other statements:
- Ifitm1 (located in early endosome) [sequence orthology: PMID 25738301]
- Ifitm1 (part of protein-containing complex) [sequence orthology: PMID 28246125]